Organism: Borreliella afzelii (strain PKo) (Borrelia afzelii)

Sub-pathway: CTP from UDP
Step 2 of 2: CTP synthase, gene pyrG (BAPKO_0606), UniProt Q0SMT3, EC 6.3.4.2
  UTP + L-glutamine + ATP + H2O = CTP + L-glutamate + ADP + phosphate + 2 H(+) [RHEA:26426]
  L-glutamine + H2O = L-glutamate + NH4(+) [RHEA:15889]
  UTP + NH4(+) + ATP = CTP + ADP + phosphate + 2 H(+) [RHEA:16597]
  Regulation: Allosterically activated by GTP, when glutamine is the substrate; GTP has no effect on the reaction when ammonia is the substrate. The allosteric effector GTP functions by stabilizing the protein conformation that binds the tetrahedral intermediate(s) formed during glutamine hydrolysis. Inhibited by the product CTP, via allosteric rather than competitive inhibition.
  Evidence for the pathway: by sequence model

Pathway: CTP biosynthesis via de novo pathway (pyrimidine metabolism) in Borreliella afzelii (strain PKo) (Borrelia afzelii).
